probable glutathione peroxidase (PA0838); also called btuE

Organism: Pseudomonas aeruginosa PAO1
Location: Periplasmic
General function: response to oxidative stress, oxidation-reduction process
Specific function: glutathione peroxidase activity

Reactions
A-LIPID-HYDROPEROXIDE + glutathione + Hydrogen ion => Lipids + glutathione disulfide + Water

Gene Ontology
Function: glutathione peroxidase activity
Process: response to oxidative stress; oxidation-reduction process